microRNA: hsa-miR-3157-3p
Species: Homo sapiens
Database: miRTarBase
Content: experimentally tested microRNA to target interactions; genes are those of the organism named

Weak evidence from HITS-CLIP, PMID 19536157 (6):
- TRIM67 (tripartite motif containing 67)
- MAPT (microtubule associated protein tau)
- CRCP (CGRP receptor component)
- CFAP77 (cilia and flagella associated protein 77)
- RGS6 (regulator of G protein signaling 6)
- BACE2 (beta-secretase 2)

Weak evidence from HITS-CLIP, PMID 23313552 (4):
- IGFBP3 (insulin like growth factor binding protein 3)
- GARRE1 (granule associated Rac and RHOG effector 1)
- DNA2 (DNA replication helicase/nuclease 2)
- CBX2 (chromobox 2)

Weak evidence from HITS-CLIP, PMID 23824327 (17):
ARAP1 ATP2A2 BIVM COG6 DAB2 DUSP4 ESR1 FBXO47 GK5 GPR45 LHFPL2 NRIP3 PHLDA3 POU2F1 PRDM1 ZNF285 ZNF566

Weak evidence from HITS-CLIP, PMID 27418678 (2):
NXPE3 XRRA1

Weak evidence from HITS-CLIP, PMID 28735896 (1):
TEX22

Weak evidence from PAR-CLIP, PMID 20371350 (5):
- ANKRD52 (ankyrin repeat domain 52)
- LRRC58 (leucine rich repeat containing 58)
- NUCLEOLIN (nucleolin multifunctional protein)
- RPL36A-HNRNPH2 (RPL36A-HNRNPH2 readthrough)
- ZNF644 (zinc finger protein 644)

Weak evidence from PAR-CLIP, PMID 21572407 (3):
CMPK1, MAPK1, MRPL18

Weak evidence from PAR-CLIP, PMID 22012620 (7):
HPR, ATP5PB, CYP2C19, KCTD10, ADCY7, OCIAD1, GPD1

Weak evidence from PAR-CLIP, PMID 22291592 (1):
ANG

Weak evidence from PAR-CLIP, PMID 23446348 (2):
IKBKE-AS1, ZNF354B

Weak evidence from PAR-CLIP, PMID 23592263 (1):
CTDSPL2

Weak evidence from PAR-CLIP, PMID 24398324 (2):
GALNT4, POC1B-GALNT4

Weak evidence from PAR-CLIP, PMID 26701625 (1):
- PEA15 (proliferation and apoptosis adaptor protein 15)

Weak evidence from PAR-CLIP, PMID 27292025 (2):
- PAPLN (papilin, proteoglycan like sulfated glycoprotein)
- UHMK1 (U2AF homology motif kinase 1)
